Type: protein
Organism: Homo sapiens

Targets:
- [this protein] down-regulates the activity of CDC42 as a GTPase-activating protein. PMID 32203420
- [this protein] down-regulates the activity of RAC1 as a GTPase-activating protein. PMID 32203420

Regulator: ARHGAP39
Identifier: Q9C0H5
Protein name: Rho GTPase-activating protein 39